Reaction catalysed:
- 17,18-epoxy-17-hydroxycur-19-ene + acetyl-CoA = diaboline + CoA
Rhea reactions: 17,18-epoxy-17-hydroxycur-19-ene + acetyl-CoA = diaboline + CoA (RHEA:80915)
Pathways recorded on its proteins:
- Alkaloid biosynthesis (1)

Swiss-Prot proteins (1 in 1 organisms):
- Strychnos sp: AT (P0DXG0)

This is EC 2.3.1.326, (19E)-17,18-epoxy-17-hydroxycur-19-ene N-acetyltransferase.
Class: Transferases (EC 2.-.-.-) > Acyltransferases (EC 2.3.-.-) > Transferring groups other than amino-acyl groups (EC 2.3.1.-)
Comments:
- The enzyme has been characterized from a nonstrychnine-producing Strychnos sp. (Strychnos potatorum).
